# Leprosy
Organism: Homo sapiens
Source: DisGeNet, disease

Members (9):
BATF3, CCDC88B, IL23R, LTA, PRKN, RAB32, SLC11A1, TLR1, TLR2